RHEA:60912: cytidine(32) in tRNA(Arg)(CCU) + S-adenosyl-L-methionine = N(3)-methylcytidine(32) in tRNA(Arg)(CCU) + S-adenosyl-L-homocysteine + H(+)

Left side:
- cytidine(32) in tRNA(Arg)(CCU): GENERIC:15710; reactive part CMP residue (CHEBI:82748, position 32)
- S-adenosyl-L-methionine [S-adenosyl-L-methionine zwitterion]: CHEBI:59789; formula C15H23N6O5S, charge 1; SMILES C[S+](CC[C@H]([NH3+])C(=O)[O-])C[C@H]1O[C@@H](n2cnc3c(N)ncnc32)[C@H](O)[C@@H]1O
Right side:
- N(3)-methylcytidine(32) in tRNA(Arg)(CCU): GENERIC:15712; reactive part N(3)-methylcytidine 5'-phosphate residue (CHEBI:74894, position 32)
- S-adenosyl-L-homocysteine [S-adenosyl-L-homocysteine zwitterion]: CHEBI:57856; formula C14H20N6O5S, charge 0; SMILES Nc1ncnc2c1ncn2[C@@H]1O[C@H](CSCC[C@H]([NH3+])C(=O)[O-])[C@@H](O)[C@H]1O
- H(+) [hydron]: CHEBI:15378; formula H, charge 1; SMILES [H+]
Reaction SMILES (left to right): *O[C@H]1[C@@H](O)[C@H](N2C=CC(N)=NC2=O)O[C@@H]1COP(*)(=O)[O-].C[S+](CC[C@H]([NH3+])C(=O)[O-])C[C@H]1O[C@@H](N2C=NC3=C2N=CN=C3N)[C@H](O)[C@@H]1O>>*O[C@H]1[C@@H](O)[C@H](N2C=CC(=N)N(C)C2=O)O[C@@H]1COP(*)(=O)[O-].NC1=NC=NC2=C1N=CN2[C@@H]1O[C@H](CSCC[C@H]([NH3+])C(=O)[O-])[C@@H](O)[C@H]1O.[H+]
Status: approved, chemically balanced.
Gene Ontology function: GO:0052735 tRNA (cytidine-N3)-methyltransferase activity
Specific form of: a cytidine in tRNA + S-adenosyl-L-methionine = an N(3)-methylcytidine in tRNA + S-adenosyl-L-homocysteine + H(+) (RHEA:60908)

Enzymes curated in Swiss-Prot (7 proteins, 6 organisms):
- Bos taurus (Bovine): METTL2, tRNA N(3)-cytidine methyltransferase METTL2 (Q0P5B2; physiological direction left-to-right; by similarity)
- Danio rerio (Zebrafish) (Brachydanio rerio): mettl2a, tRNA N(3)-cytidine methyltransferase METTL2 (A8KBL7; physiological direction left-to-right; by similarity)
- Gallus gallus (Chicken): METTL2, tRNA N(3)-cytidine methyltransferase METTL2 (Q5ZHP8; physiological direction left-to-right; by similarity)
- Homo sapiens (Human): METTL2B, tRNA N(3)-cytidine methyltransferase METTL2B (Q6P1Q9; physiological direction left-to-right; curator inference; PMID:28655767); METTL2A, tRNA N(3)-cytidine methyltransferase METTL2A (Q96IZ6; physiological direction left-to-right; curator inference; PMID:28655767)
- Mus musculus (Mouse): Mettl2, tRNA N(3)-cytidine methyltransferase METTL2 (Q8BMK1; physiological direction left-to-right; curator inference; PMID:28655767)
- Xenopus tropicalis (Western clawed frog) (Silurana tropicalis): mettl2, tRNA N(3)-cytidine methyltransferase METTL2 (Q5M8E6; physiological direction left-to-right; by similarity)

Literature: PMID:28655767
